Organism: Homo sapiens
Source: Ramilowski location, location

Members (683):
- A4GALT, A4GNT, ABCA5, ABCA7, ABCG1, ABO, ACBD3, ACER2, ACER3, ACO1, ADIPOR1, ADIPOR2, AGTRAP, AP1G2, AP3D1, APC2, APH1A, AQP2, ARCN1, ARF1, ARFGAP2, ARFGAP3, ARHGAP21, ARL1, ARL3, ATG9A, ATL1, ATP10A, ATP10B, ATP11A, ATP11B, ATP11C, ATP2C1, ATP2C2, ATP7A, ATP7B, ATP8A1, ATP8A2, ATP8B1, ATP8B2, ATP8B3, ATP8B4, ATP9A, ATP9B, B3GALNT1, B3GALNT2, B3GALT1, B3GALT2, B3GALT4, B3GALT5
- B3GALT6, B3GAT1, B3GAT2, B3GAT3, B3GNT2, B3GNT3, B3GNT4, B3GNT5, B3GNT6, B3GNT7, B3GNT8, B3GNT9, B4GALNT1, B4GALNT2, B4GALNT3, B4GALNT4, B4GALT1, B4GALT2, B4GALT3, B4GALT4, B4GALT5, B4GALT6, B4GALT7, B4GAT1, BET1, BET1L, BOD1L1, BPNT1, BPNT2, C6orf89, CABP7, CACNG1, CACNG6, CALN1, CAMK1G, CANT1, CAV1, CAV2, CAV3, CBFA2T3, CCDC112, CCDC126, CD151, CD1E, CD37, CD53, CD63, CD81, CD82, CD9
- CDIPT, CEPT1, CERS1, CHPF, CHPF2, CHPT1, CHST1, CHST10, CHST11, CHST12, CHST13, CHST14, CHST15, CHST2, CHST3, CHST4, CHST5, CHST6, CHST7, CHST8, CHST9, CHSY1, CHSY3, CLCN3, CLCN5, CLDN11, CLDN12, CLDN14, CLDN16, CLDN17, CLDN18, CLDN2, CLDN20, CLDN22, CLDN23, CLDN24, CLDN25, CLDN3, CLDN4, CLDN5, CLDN6, CLDN7, CLDN8, CLDN9, CLDND2, CLRN1, CLRN2, CLRN3, CLSTN1, CLSTN2
- CLSTN3, CNIH1, CNST, COG1, COG2, COG4, COG5, COG6, COG7, COG8, COPA, COPB1, COPB2, COPE, COPG1, COPG2, COPZ1, COPZ2, CORO7, CREB3L4, CSGALNACT1, CSGALNACT2, CSPG5, CYB561D2, DBNL, DHCR24, DSEL, DYNAP, EBAG9, ECE2, EEF1AKMT4, EEF1AKMT4-ECE2, EFCAB14, EGFR, ENTPD4, ENTPD6, ENTPD7, ERC1, ERGIC1, ERGIC2, ERGIC3, EXT1, EXT2, FAIM2, FAM20B, FAM241B, FAM8A1, FKRP, FKTN, FNDC3A
- FURIN, FUT1, FUT10, FUT11, FUT2, FUT3, FUT4, FUT5, FUT6, FUT7, FUT9, FZD5, GAD2, GAL3ST1, GAL3ST2, GAL3ST3, GAL3ST4, GALNT1, GALNT10, GALNT11, GALNT12, GALNT13, GALNT14, GALNT15, GALNT16, GALNT17, GALNT18, GALNT2, GALNT3, GALNT4, GALNT5, GALNT6, GALNT7, GALNT8, GALNT9, GALNTL5, GALNTL6, GASK1B, GBA2, GBGT1, GBP1, GBP2, GCC1, GCNT1, GCNT2, GCNT3, GCNT4, GCNT7, GFUS, GFY
- GGA1, GGA3, GLCE, GLG1, GLIPR2, GLT6D1, GLT8D1, GLT8D2, GMDS, GNPNAT1, GNPTAB, GOLGA2, GOLGA4, GOLGA5, GOLGA7, GOLGA7B, GOLGB1, GOLIM4, GOLM1, GOLM2, GOLT1A, GOLT1B, GON4L, GOPC, GORASP2, GOSR1, GOSR2, GPER1, GPM6A, GPM6B, GPNMB, GPR89A, GPR89B, GPSM1, GRB14, GRIA2, GRIA3, GRIA4, GXYLT2, HEPACAM2, HID1, HLA-DPA1, HLA-DPB1, HLA-DQA1, HLA-DQA2, HLA-DQB1, HLA-DQB2, HLA-DRA, HLA-DRB1, HLA-DRB5
- HRAS, HS2ST1, HS3ST1, HS3ST2, HS3ST3A1, HS3ST3B1, HS3ST4, HS3ST5, HS3ST6, HS6ST2, ICA1, IL15RA, IL17RD, INPP1, INPP5B, ITM2B, JMY, KCNMB2, LARGE1, LARGE2, LDAF1, LEPROT, LEPROTL1, LFNG, LGR5, LIM2, LMAN1, LMAN1L, LMAN2, LMAN2L, LMBRD1, LMBRD2, LMO7, LPCAT1, LPCAT2, LST1, MAN1A1, MAN1A2, MAN1C1, MAN2A1, MAN2A2, MAN2B1, MANEA, MANEAL, MAP4K2, MARCHF11, MARCHF4, MARCHF5, MARCHF9, MBTPS1
- MBTPS2, MFNG, MFSD12, MGAT1, MGAT2, MGAT3, MGAT4A, MGAT4B, MGAT4C, MGAT5, MGAT5B, MMD, MMD2, MMGT1, MPHOSPH9, MPPE1, MS4A1, MS4A13, MS4A15, MS4A2, MS4A3, MS4A4A, MS4A5, MS4A6A, MS4A8, MT-ND6, MTOR, NAA60, NAGPA, NAT8, NAT8B, NAT8L, NDFIP2, NDST1, NDST2, NDST3, NDST4, NDUFAF5, NEMP1, NEMP2, NINJ2, NIPA1, NIPA2, NIPAL1, NIPAL2, NIPAL3, NIPAL4, NOS3, NRAS, OCRL
- ODAD3, OSBP, OTOP1, OTOP2, OTOP3, PAK4, PAQR3, PAQR4, PAQR5, PARM1, PCSK1, PCSK2, PCSK4, PCSK5, PCSK6, PCSK7, PDCD10, PERP, PGAP2, PGAP3, PJA2, PKMYT1, PLCE1, PLD1, PLEKHB2, PLP1, PLPP3, PLPP4, PNPLA8, POFUT1, POMGNT1, PPP4R2, PROM1, PROM2, PRPH2, PSEN1, PSEN2, PSENEN, PTGES2, QPCTL, QSOX1, RAB14, RAB21, RAB26, RAB2A, RAB33B, RAB36, RAB6A, RAB6B, RAP1GAP
- RASGRP1, RBX1, RER1, RETREG1, RETREG2, RETREG3, RFNG, RHBDD1, RHBDD2, RHBDD3, RHBDF1, RHBDL1, RHBDL3, RHOU, RIC3, RND3, RNF122, RNF13, RNF24, ROCK1, ROM1, RTN3, SCAMP1, SCAMP2, SCAMP5, SCAP, SCARA3, SCOC, SCPEP1, SEC16A, SEC16B, SEC23A, SELENOI, SFT2D1, SFT2D2, SFT2D3, SGMS1, SGMS2, SH3GLB1, SLC10A2, SLC10A7, SLC1A1, SLC1A2, SLC1A4, SLC1A5, SLC1A7, SLC30A5, SLC30A6, SLC30A7, SLC33A1
- SLC34A1, SLC34A2, SLC34A3, SLC35A1, SLC35A2, SLC35A3, SLC35A4, SLC35A5, SLC35B2, SLC35B3, SLC35B4, SLC35C1, SLC35C2, SLC35D2, SLC35E2A, SLC35E3, SLC35E4, SLC35F1, SLC35F2, SLC35F6, SLC35G1, SLC35G2, SLC35G3, SLC35G5, SLC35G6, SLC39A13, SLC50A1, SLC9A6, SLC9A7, SLC9A8, SLC9A9, SMPD3, SMPD4, SPPL2A, SPPL2B, SPPL2C, SREBF1, SREBF2, ST3GAL1, ST3GAL2, ST3GAL3, ST3GAL4, ST3GAL5, ST3GAL6, ST6GAL1, ST6GAL2, ST6GALNAC1, ST6GALNAC2, ST6GALNAC3, ST6GALNAC4
- ST6GALNAC5, ST6GALNAC6, ST8SIA1, ST8SIA2, ST8SIA3, ST8SIA4, ST8SIA5, ST8SIA6, STEAP4, STX10, STX12, STX16, STX18, STX4, STX5, STX6, SURF4, SVIP, SYBU, SYS1, TENM1, TEX261, TGOLN2, TLCD3B, TM4SF19, TM4SF20, TM9SF1, TM9SF2, TM9SF3, TM9SF4, TMBIM1, TMBIM4, TMCO1, TMCO4, TMCO5A, TMED1, TMED10, TMED2, TMED3, TMED5, TMED7, TMED9, TMEM115, TMEM130, TMEM132A, TMEM134, TMEM144, TMEM165, TMEM167A, TMEM167B
- TMEM178B, TMEM182, TMEM19, TMEM218, TMEM230, TMEM234, TMEM241, TMEM245, TMEM35A, TMEM35B, TMEM43, TMEM47, TMEM59, TMEM59L, TMEM63C, TMEM64, TMEM87A, TMEM87B, TMF1, TMUB1, TMUB2, TNFRSF1A, TNKS, TNKS2, TPST1, TPST2, TRIM23, TSPAN1, TSPAN10, TSPAN11, TSPAN12, TSPAN13, TSPAN14, TSPAN15, TSPAN16, TSPAN17, TSPAN18, TSPAN19, TSPAN2, TSPAN3, TSPAN31, TSPAN32, TSPAN33, TSPAN4, TSPAN5, TSPAN6, TSPAN7, TSPAN8, TSPAN9, TVP23A
- TVP23B, TVP23C, UBIAD1, UGCG, UNC50, UPK1A, UPK1B, USO1, UST, UXS1, VAMP4, VAMP5, VAPA, VPS45, VTI1A, VTI1B, WLS, XYLT1, XYLT2, YIF1A, YIPF3, YIPF4, YIPF5, YIPF6, YKT6, ZDHHC13, ZDHHC17, ZDHHC2, ZDHHC23, ZDHHC3, ZDHHC7, ZDHHC9, ZFPL1

Category: golgi apparatus membrane